RIPK3
Type: protein
Organism: Homo sapiens
Identifier: Q9Y572
Protein name: Receptor-interacting serine/threonine-protein kinase 3

Curated causal relations that act on it:
1. ZBP1 (Z-DNA-binding protein 1) up-regulates the activity of RIPK3 by binding.
  Evidence (PMID 32200799; Mus musculus, MEF cell): ZBP1 initiates RIPK3-driven cell death by sensing IAV RNA and activating RIPK3. Here, we show that replicating IAV generates Z-RNAs, which activate ZBP1 in the nucleus of infected cells. ZBP1 then initiates RIPK3-mediated MLKL activation in the nucleus, resulting in nuclear envelope disruption, leakage of DNA into the cytosol, and eventual necroptosis.
2. MAP3K7 (Mitogen-activated protein kinase kinase kinase 7) up-regulates the activity of RIPK3 by phosphorylation.
  Evidence (PMID 24535827; Homo sapiens): Collectively, TAK1 activates RIPK3, RIPK3 activates TAK1, and RIPK1 activates RIPK3 and facilitates interaction between TAK1 and RIPK3. We found that prolonged and hyperactivation of TAK1 induced phosphorylation and activation of RIPK3, leading to necrosis without caspase activation.
3. RIPK1 (Receptor-interacting serine/threonine-protein kinase 1) up-regulates the activity of RIPK3 by phosphorylation.
  Evidence (PMID 26694384; Homo sapiens): In the current scenario, RIPK1 phosphorylates and activates RIPK3, and activated RIPK3 then phosphorylates MLKL.
4. RIPK3 (Receptor-interacting serine/threonine-protein kinase 3) up-regulates the activity of RIPK3 by phosphorylation at Thr182 (GSGEPGGtLGYLAPE).
  Evidence (PMID 29883609; in vitro): This suggests that Thr182 is a likely auto-phosphorylation target and may be involved in RIP3 activity.
5. BIRC2 (Baculoviral IAP repeat-containing protein 2) up-regulates the activity of RIPK3 by polyubiquitination.
  Evidence (PMID 21931591; Homo sapiens, HEK-293 cell): CIAP1/2 are direct E3 ligases conjugating diverse types of ubiquitin chains to receptor interacting proteins kinases 1 to 4 (RIP1-4).Together, our results demonstrate that depleting cIAP1/2 inhibits RIP1-4 mediated NF-kB activation without affecting RIP auto-phosphorylation.
6. BIRC3 (Baculoviral IAP repeat-containing protein 3) up-regulates the activity of RIPK3 by polyubiquitination.
  Evidence (PMID 21931591; Homo sapiens, HEK-293 cell): CIAP1/2 are direct E3 ligases conjugating diverse types of ubiquitin chains to receptor interacting proteins kinases 1 to 4 (RIP1-4).Together, our results demonstrate that depleting cIAP1/2 inhibits RIP1-4 mediated NF-kB activation without affecting RIP auto-phosphorylation.
7. ponatinib (chemical) down-regulates the activity of RIPK3 by chemical inhibition.
  Evidence (PMID 25801024; Homo sapiens, JURKAT cell): Discovery of ponatinib as the first-in-class dual inhibitor of RIPK1 and RIPK3